# PNT1 regulon (part 3 of 3)

Organism: Rhodotorula toruloides NP11
Source: YEASTRACT+
Targets: 2861 genes: 0 with DNA binding evidence, 2861 with expression evidence, 0 with both
Sign: positive means that the factor raises the gene's expression

RHTO_07148, RHTO_07168, RHTO_07180, RHTO_07185, RHTO_07228, RHTO_07236, RHTO_07243, RHTO_07247, RHTO_07248, RHTO_07271, RHTO_07294, RHTO_07327, RHTO_07349, RHTO_07402, RHTO_07403, RHTO_07426, RHTO_07486, RHTO_07488, RHTO_07515, RHTO_07553, RHTO_07556, RHTO_07596, RHTO_07606, RHTO_07625, RHTO_07663,
RHTO_07689, RHTO_07694, RHTO_07695, RHTO_07731, RHTO_07734, RHTO_07753, RHTO_07777, RHTO_07779, RHTO_07828, RHTO_07885, RHTO_07903, RHTO_07920, RHTO_07941, RHTO_07993, RHTO_08037, RHTO_08068, RHTO_08074, RHTO_08083, RHTO_08094, RHTO_08096, RHTO_08113, RHTO_08121, RHTO_08149, RHTO_00641, RHTO_00661,
RHTO_00694, RHTO_00707, RHTO_00710, RHTO_00711, RHTO_00728, RHTO_00735, RHTO_00750, RHTO_00755, RHTO_00816, RHTO_00843, RHTO_00857, RHTO_00862, RHTO_00867, RHTO_00868, RHTO_00875, RHTO_00876, RHTO_00880, RHTO_00928, RHTO_00953, RHTO_00979, RHTO_01066, RHTO_01071, RHTO_01101, RHTO_01160, RHTO_01195,
RHTO_01234, RHTO_01261, RHTO_01264, RHTO_01309, RHTO_01320, RHTO_01372, RHTO_01382, RHTO_01390, RHTO_01418, RHTO_01465, RHTO_01466, RHTO_01468, RHTO_01490, RHTO_01512, RHTO_01574, RHTO_01591, RHTO_01619, RHTO_01675, RHTO_01687, RHTO_01749, RHTO_01801, RHTO_01803, RHTO_01809, RHTO_01827, RHTO_01857,
RHTO_01860, RHTO_01911, RHTO_01921, RHTO_01951, RHTO_01971, RHTO_02024, RHTO_02030, RHTO_02087, RHTO_02110, RHTO_02140, RHTO_02142, RHTO_02194, RHTO_02203, RHTO_02209, RHTO_02212, RHTO_02291, RHTO_02304, RHTO_02334, RHTO_02351, RHTO_02352, RHTO_02375, RHTO_02385, RHTO_02402, RHTO_02465, RHTO_02512,
RHTO_02523, RHTO_02525, RHTO_02536, RHTO_02592, RHTO_02604, RHTO_02627, RHTO_03307, RHTO_03315, RHTO_03317, RHTO_03328, RHTO_03331, RHTO_03335, RHTO_03390, RHTO_03470, RHTO_03483, RHTO_03597, RHTO_03626, RHTO_03657, RHTO_03745, RHTO_03763, RHTO_03764, RHTO_03771, RHTO_03800, RHTO_03869, RHTO_03889,
RHTO_03945, RHTO_03978, RHTO_03984, RHTO_04004, RHTO_04032, RHTO_04043, RHTO_04061, RHTO_04104, RHTO_04121, RHTO_04135, RHTO_04150, RHTO_04175, RHTO_04183, RHTO_04185, RHTO_04206, RHTO_04212, RHTO_04230, RHTO_04241, RHTO_04275, RHTO_04276, RHTO_04280, RHTO_04298, RHTO_04302, RHTO_04349, RHTO_04367,
RHTO_04374, RHTO_04391, RHTO_04394, RHTO_04395, RHTO_04401, RHTO_04406, RHTO_04456, RHTO_04461, RHTO_04466, RHTO_04516, RHTO_04518, RHTO_04521, RHTO_04523, RHTO_04528, RHTO_04530, RHTO_04532, RHTO_04548, RHTO_05187, RHTO_05210, RHTO_05211, RHTO_05223, RHTO_05249, RHTO_05268, RHTO_05269, RHTO_05278,
RHTO_05283, RHTO_05324, RHTO_05325, RHTO_05344, RHTO_05350, RHTO_05356, RHTO_05382, RHTO_05402, RHTO_05458, RHTO_05460, RHTO_05461, RHTO_05484, RHTO_05494, RHTO_05514, RHTO_05540, RHTO_05541, RHTO_05567, RHTO_05569, RHTO_05579, RHTO_05586, RHTO_05613, RHTO_05627, RHTO_05635, RHTO_05653, RHTO_05726,
RHTO_05727, RHTO_05740, RHTO_05749, RHTO_05817, RHTO_05831, RHTO_05833, RHTO_05837, RHTO_05839, RHTO_05842, RHTO_05862, RHTO_05878, RHTO_05884, RHTO_05888, RHTO_05901, RHTO_05905, RHTO_05924, RHTO_05962, RHTO_05967, RHTO_05976, RHTO_05977, RHTO_06407, RHTO_06464, RHTO_06468, RHTO_06478, RHTO_06499,
RHTO_06521, RHTO_06545, RHTO_06550, RHTO_06552, RHTO_06572, RHTO_06595, RHTO_06600, RHTO_06608, RHTO_06619, RHTO_06626, RHTO_06635, RHTO_06656, RHTO_06663, RHTO_06692, RHTO_08169, RHTO_00007, RHTO_00015, RHTO_00024, RHTO_00025, RHTO_00058, RHTO_00085, RHTO_00086, RHTO_00092, RHTO_00098, RHTO_00107,
RHTO_00138, RHTO_00143, RHTO_00172, RHTO_00175, RHTO_00176, RHTO_00180, RHTO_00192, RHTO_00197, RHTO_00202, RHTO_00208, RHTO_00225, RHTO_00236, RHTO_00245, RHTO_00253, RHTO_00266, RHTO_00284, RHTO_00306, RHTO_00312, RHTO_00337, RHTO_00385, RHTO_00397, RHTO_00401, RHTO_00404, RHTO_00406, RHTO_00408,
RHTO_00416, RHTO_00425, RHTO_00462, RHTO_00476, RHTO_00481, RHTO_00504, RHTO_00521, RHTO_00542, RHTO_00566, RHTO_00602, RHTO_00606, RHTO_02698, RHTO_02721, RHTO_02731, RHTO_02751, RHTO_02755, RHTO_02770, RHTO_02777, RHTO_02782, RHTO_02800, RHTO_02816, RHTO_02818, RHTO_02848, RHTO_02890, RHTO_02900,
RHTO_02909, RHTO_02952, RHTO_02964, RHTO_02968, RHTO_02969, RHTO_02973, RHTO_02980, RHTO_02995, RHTO_02998, RHTO_03030, RHTO_03032, RHTO_03035, RHTO_03036, RHTO_03045, RHTO_03050, RHTO_03052, RHTO_03058, RHTO_03059, RHTO_03062, RHTO_03063, RHTO_03075, RHTO_03105, RHTO_03120, RHTO_03139, RHTO_03193,
RHTO_03212, RHTO_03244, RHTO_03246, RHTO_03255, RHTO_03291, RHTO_04578, RHTO_04579, RHTO_04638, RHTO_04648, RHTO_04660, RHTO_04665, RHTO_04669, RHTO_04681, RHTO_04687, RHTO_04751, RHTO_04775, RHTO_04781, RHTO_04831, RHTO_04841, RHTO_04848, RHTO_04852, RHTO_04906, RHTO_04915, RHTO_04940, RHTO_04948,
RHTO_04956, RHTO_04957, RHTO_04968, RHTO_04972, RHTO_04976, RHTO_04985, RHTO_04987, RHTO_05007, RHTO_05022, RHTO_05041, RHTO_05052, RHTO_05075, RHTO_05111, RHTO_06014, RHTO_06018, RHTO_06041, RHTO_06042, RHTO_06074, RHTO_06080, RHTO_06085, RHTO_06111, RHTO_06123, RHTO_06135, RHTO_06139, RHTO_06149,
RHTO_06187, RHTO_06193, RHTO_06198, RHTO_06203, RHTO_06263, RHTO_06289, RHTO_06310, RHTO_06319, RHTO_06331, RHTO_06336, RHTO_06360, RHTO_06369, RHTO_06377, RHTO_06383, RHTO_06738, RHTO_06753, RHTO_06757, RHTO_06762, RHTO_06772, RHTO_06802, RHTO_06803, RHTO_06835, RHTO_06838, RHTO_06853, RHTO_06872,
RHTO_06875, RHTO_06879, RHTO_06913, RHTO_06917, RHTO_06925, RHTO_06940, RHTO_06948, RHTO_06962, RHTO_06979, RHTO_07004, RHTO_07009, RHTO_07012, RHTO_07025, RHTO_07050, RHTO_07106, RHTO_07117, RHTO_07118, RHTO_07127, RHTO_07149, RHTO_07160, RHTO_07226, RHTO_07265, RHTO_07321, RHTO_07345, RHTO_07350,
RHTO_07353, RHTO_07364, RHTO_07378, RHTO_07425, RHTO_07449, RHTO_07451, RHTO_07466, RHTO_07507, RHTO_07522, RHTO_07537, RHTO_07541, RHTO_07550, RHTO_07566, RHTO_07589, RHTO_07599, RHTO_07649, RHTO_07656, RHTO_07678, RHTO_07686, RHTO_07745, RHTO_07747, RHTO_07761, RHTO_07775, RHTO_07788, RHTO_07803,
RHTO_07813, RHTO_07832, RHTO_07835, RHTO_07865, RHTO_07896, RHTO_07940, RHTO_08006, RHTO_08027, RHTO_08035, RHTO_08039, RHTO_08045, RHTO_08047, RHTO_08062, RHTO_08066, RHTO_08070, RHTO_08090, RHTO_08095, RHTO_08104, RHTO_08114, RHTO_08117, RHTO_08130, RHTO_08143, RHTO_00622, RHTO_00629, RHTO_00640,
RHTO_00722, RHTO_00751, RHTO_00760, RHTO_00766, RHTO_00771, RHTO_00809, RHTO_00827, RHTO_00838, RHTO_00949, RHTO_00956, RHTO_00957, RHTO_00968, RHTO_01001, RHTO_01038, RHTO_01062, RHTO_01119, RHTO_01140, RHTO_01190, RHTO_01205, RHTO_01206, RHTO_01208, RHTO_01225, RHTO_01246, RHTO_01254, RHTO_01290,
RHTO_01300, RHTO_01333, RHTO_01356, RHTO_01388, RHTO_01393, RHTO_01405, RHTO_01429, RHTO_01440, RHTO_01459, RHTO_01460, RHTO_01470, RHTO_01473, RHTO_01492, RHTO_01533, RHTO_01540, RHTO_01547, RHTO_01558, RHTO_01561, RHTO_01587, RHTO_01589, RHTO_01590, RHTO_01605, RHTO_01633, RHTO_01636, RHTO_01654,
RHTO_01657, RHTO_01663, RHTO_01665, RHTO_01677, RHTO_01683, RHTO_01686, RHTO_01688, RHTO_01709, RHTO_01725, RHTO_01729, RHTO_01731, RHTO_01732, RHTO_01737, RHTO_01744, RHTO_01766, RHTO_01778, RHTO_01781, RHTO_01784, RHTO_01802, RHTO_01826, RHTO_01847, RHTO_01872, RHTO_01882, RHTO_01889, RHTO_01893,
RHTO_01896, RHTO_01922, RHTO_01930, RHTO_01946, RHTO_01947, RHTO_01998, RHTO_02046, RHTO_02108, RHTO_02117, RHTO_02143, RHTO_02153, RHTO_02159, RHTO_02219, RHTO_02236, RHTO_02266, RHTO_02273, RHTO_02319, RHTO_02361, RHTO_02395, RHTO_02427, RHTO_02447, RHTO_02470, RHTO_02478, RHTO_02504, RHTO_02521,
RHTO_02526, RHTO_02546, RHTO_02575, RHTO_02581, RHTO_02595, RHTO_02603, RHTO_02616, RHTO_02653, RHTO_03306, RHTO_03316, RHTO_03320, RHTO_03330, RHTO_03342, RHTO_03369, RHTO_03377, RHTO_03397, RHTO_03406, RHTO_03444, RHTO_03457, RHTO_03507, RHTO_03559, RHTO_03560, RHTO_03563, RHTO_03581, RHTO_03602,
RHTO_03603, RHTO_03634, RHTO_03636, RHTO_03640, RHTO_03656, RHTO_03668, RHTO_03670, RHTO_03680, RHTO_03701, RHTO_03712, RHTO_03714, RHTO_03765, RHTO_03768, RHTO_03776, RHTO_03795, RHTO_03799, RHTO_03807, RHTO_03843, RHTO_03864, RHTO_03874, RHTO_03880, RHTO_03890, RHTO_03909, RHTO_03913, RHTO_03971,
RHTO_03982, RHTO_04011, RHTO_04023, RHTO_04030, RHTO_04069, RHTO_04072, RHTO_04073, RHTO_04092, RHTO_04109, RHTO_04166, RHTO_04191, RHTO_04223, RHTO_04235, RHTO_04246, RHTO_04258, RHTO_04284, RHTO_04309, RHTO_04310, RHTO_04342, RHTO_04350, RHTO_04355, RHTO_04360, RHTO_04388, RHTO_04411, RHTO_04424,
RHTO_04470, RHTO_04493, RHTO_04494, RHTO_04502, RHTO_04551, RHTO_04564, RHTO_05160, RHTO_05174, RHTO_05195, RHTO_05228, RHTO_05231, RHTO_05271, RHTO_05291, RHTO_05294, RHTO_05343, RHTO_05386, RHTO_05404, RHTO_05405, RHTO_05410, RHTO_05437, RHTO_05438, RHTO_05446, RHTO_05451, RHTO_05477, RHTO_05523,
RHTO_05537, RHTO_05581, RHTO_05582, RHTO_05600, RHTO_05680, RHTO_05685, RHTO_05690, RHTO_05696, RHTO_05768, RHTO_05797, RHTO_05801, RHTO_05818, RHTO_05820, RHTO_05838, RHTO_05843, RHTO_05844, RHTO_05874, RHTO_05902, RHTO_05922, RHTO_05934, RHTO_05960, RHTO_06453, RHTO_06480, RHTO_06504, RHTO_06548,
RHTO_06566, RHTO_06582, RHTO_06664, RHTO_06689, RHTO_06695, RHTO_00142, RHTO_00223, RHTO_00296, RHTO_00557, RHTO_00613, RHTO_02780, RHTO_02797, RHTO_02896, RHTO_02978, RHTO_03268, RHTO_04586, RHTO_04597, RHTO_04750, RHTO_04767, RHTO_04771, RHTO_04971, RHTO_06083, RHTO_06288, RHTO_06390, RHTO_06391,
RHTO_06840, RHTO_06878, RHTO_07011, RHTO_07037, RHTO_07288, RHTO_07718, RHTO_00642, RHTO_00748, RHTO_00855, RHTO_00864, RHTO_00964, RHTO_01053, RHTO_01178, RHTO_01379, RHTO_01442, RHTO_01560, RHTO_02241, RHTO_02409, RHTO_02665, RHTO_03448, RHTO_03487, RHTO_03557, RHTO_04002, RHTO_04105, RHTO_04463,
RHTO_05808, RHTO_05832, RHTO_06581

MS-GF – Overexpression WT vs WT (indirect evidence; PMID 37537586). Strain IFO 0880. Condition: 40 g/L xylose+40g/L glycerol, mid log phase (56 hr). Transcription factor gene overexpression. Genes positively regulated (1110):
RHTO_00033, RHTO_00041, RHTO_00049, RHTO_00062, RHTO_00119, RHTO_00126, RHTO_00158, RHTO_00162, RHTO_00185, RHTO_00189, RHTO_00200, RHTO_00206, RHTO_00212, RHTO_00257, RHTO_00270, RHTO_00274, RHTO_00278, RHTO_00279, RHTO_00280, RHTO_00318, RHTO_00340, RHTO_00369, RHTO_00378, RHTO_00392, RHTO_00442,
RHTO_00464, RHTO_00483, RHTO_00488, RHTO_00493, RHTO_00498, RHTO_00565, RHTO_02670, RHTO_02671, RHTO_02705, RHTO_02719, RHTO_02732, RHTO_02747, RHTO_02781, RHTO_02823, RHTO_02861, RHTO_02887, RHTO_02888, RHTO_02893, RHTO_02918, RHTO_02934, RHTO_02938, RHTO_02970, RHTO_02991, RHTO_02999, RHTO_03010,
RHTO_03013, RHTO_03021, RHTO_03027, RHTO_03047, RHTO_03054, RHTO_03057, RHTO_03070, RHTO_03088, RHTO_03141, RHTO_03187, RHTO_03192, RHTO_03219, RHTO_03220, RHTO_03221, RHTO_04566, RHTO_04570, RHTO_04575, RHTO_04576, RHTO_04583, RHTO_04593, RHTO_04636, RHTO_04644, RHTO_04647, RHTO_04671, RHTO_04686,
RHTO_04696, RHTO_04740, RHTO_04747, RHTO_04793, RHTO_04795, RHTO_04801, RHTO_04824, RHTO_04876, RHTO_04890, RHTO_04903, RHTO_04905, RHTO_04908, RHTO_04912, RHTO_04917, RHTO_04927, RHTO_04933, RHTO_04936, RHTO_04938, RHTO_04961, RHTO_04989, RHTO_04992, RHTO_05017, RHTO_05019, RHTO_05020, RHTO_05024,
RHTO_05036, RHTO_05061, RHTO_05071, RHTO_05094, RHTO_05101, RHTO_05103, RHTO_05110, RHTO_05119, RHTO_06003, RHTO_06009, RHTO_06020, RHTO_06037, RHTO_06051, RHTO_06054, RHTO_06071, RHTO_06084, RHTO_06115, RHTO_06153, RHTO_06166, RHTO_06186, RHTO_06190, RHTO_06199, RHTO_06223, RHTO_06224, RHTO_06249,
RHTO_06253, RHTO_06326, RHTO_06340, RHTO_06380, RHTO_06388, RHTO_06719, RHTO_06731, RHTO_06748, RHTO_06749, RHTO_06769, RHTO_06775, RHTO_06779, RHTO_06789, RHTO_06792, RHTO_06796, RHTO_06809, RHTO_06815, RHTO_06882, RHTO_06902, RHTO_06903, RHTO_06910, RHTO_06994, RHTO_07015, RHTO_07023, RHTO_07031,
RHTO_07034, RHTO_07051, RHTO_07076, RHTO_07087, RHTO_07088, RHTO_07112, RHTO_07119, RHTO_07125, RHTO_07185, RHTO_07187, RHTO_07196, RHTO_07228, RHTO_07236, RHTO_07269, RHTO_07271, RHTO_07272, RHTO_07308, RHTO_07310, RHTO_07320, RHTO_07328, RHTO_07330, RHTO_07374, RHTO_07403, RHTO_07426, RHTO_07443,
RHTO_07486, RHTO_07515, RHTO_07527, RHTO_07535, RHTO_07559, RHTO_07596, RHTO_07606, RHTO_07646, RHTO_07663, RHTO_07689, RHTO_07695, RHTO_07708, RHTO_07731, RHTO_07748, RHTO_07756, RHTO_07766, RHTO_07772, RHTO_07828, RHTO_07843, RHTO_07856, RHTO_07868, RHTO_07886, RHTO_07910, RHTO_07926, RHTO_07941,
RHTO_07988, RHTO_07993, RHTO_07998, RHTO_08013, RHTO_08017, RHTO_08018, RHTO_08022, RHTO_08033, RHTO_08037, RHTO_08051, RHTO_08068, RHTO_08083, RHTO_08121, RHTO_08149, RHTO_08150, RHTO_08151, RHTO_00624, RHTO_00637, RHTO_00641, RHTO_00660, RHTO_00668, RHTO_00728, RHTO_00750, RHTO_00769, RHTO_00775,
RHTO_00781, RHTO_00799, RHTO_00816, RHTO_00835, RHTO_00843, RHTO_00856, RHTO_00875, RHTO_00880, RHTO_00890, RHTO_00953, RHTO_00974, RHTO_00979, RHTO_00994, RHTO_01002, RHTO_01089, RHTO_01136, RHTO_01160, RHTO_01173, RHTO_01179, RHTO_01239, RHTO_01257, RHTO_01261, RHTO_01309, RHTO_01314, RHTO_01353,
RHTO_01390, RHTO_01392, RHTO_01395, RHTO_01398, RHTO_01423, RHTO_01428, RHTO_01458, RHTO_01466, RHTO_01479, RHTO_01484, RHTO_01490, RHTO_01494, RHTO_01498, RHTO_01518, RHTO_01562, RHTO_01572, RHTO_01597, RHTO_01664, RHTO_01675, RHTO_01749, RHTO_01759, RHTO_01776, RHTO_01786, RHTO_01790, RHTO_01801,
RHTO_01803, RHTO_01827, RHTO_01865, RHTO_01867, RHTO_01884, RHTO_01956, RHTO_01973, RHTO_02003, RHTO_02009, RHTO_02029, RHTO_02032, RHTO_02036, RHTO_02047, RHTO_02050, RHTO_02053, RHTO_02064, RHTO_02067, RHTO_02070, RHTO_02079, RHTO_02101, RHTO_02103, RHTO_02111, RHTO_02113, RHTO_02132, RHTO_02163,
RHTO_02183, RHTO_02209, RHTO_02232, RHTO_02258, RHTO_02283, RHTO_02290, RHTO_02297, RHTO_02309, RHTO_02352, RHTO_02373, RHTO_02402, RHTO_02442, RHTO_02453, RHTO_02465, RHTO_02468, RHTO_02473, RHTO_02479, RHTO_02486, RHTO_02497, RHTO_02512, RHTO_02515, RHTO_02519, RHTO_02523, RHTO_02524, RHTO_02536,
RHTO_02569, RHTO_02602, RHTO_02659, RHTO_02662, RHTO_03317, RHTO_03335, RHTO_03375, RHTO_03435, RHTO_03462, RHTO_03470, RHTO_03491, RHTO_03495, RHTO_03515, RHTO_03535, RHTO_03536, RHTO_03537, RHTO_03551, RHTO_03558, RHTO_03562, RHTO_03592, RHTO_03595, RHTO_03607, RHTO_03612, RHTO_03632, RHTO_03637,
RHTO_03653, RHTO_03699, RHTO_03726, RHTO_03737, RHTO_03745, RHTO_03752, RHTO_03754, RHTO_03763, RHTO_03771, RHTO_03783, RHTO_03800, RHTO_03842, RHTO_03869, RHTO_03897, RHTO_03923, RHTO_03928, RHTO_03967, RHTO_03968, RHTO_03970, RHTO_03978, RHTO_04068, RHTO_04104, RHTO_04110, RHTO_04114, RHTO_04121,
RHTO_04152, RHTO_04169, RHTO_04175, RHTO_04178, RHTO_04179, RHTO_04183, RHTO_04212, RHTO_04241, RHTO_04260, RHTO_04275, RHTO_04276, RHTO_04292, RHTO_04298, RHTO_04326, RHTO_04349, RHTO_04366, RHTO_04367, RHTO_04374, RHTO_04386, RHTO_04395, RHTO_04408, RHTO_04426, RHTO_04450, RHTO_04461, RHTO_04491,
RHTO_04528, RHTO_04533, RHTO_04559, RHTO_05130, RHTO_05134, RHTO_05136, RHTO_05140, RHTO_05149, RHTO_05187, RHTO_05197, RHTO_05200, RHTO_05201, RHTO_05209, RHTO_05212, RHTO_05219, RHTO_05237, RHTO_05251, RHTO_05268, RHTO_05273, RHTO_05290, RHTO_05297, RHTO_05321, RHTO_05345, RHTO_05377, RHTO_05379,
RHTO_05392, RHTO_05417, RHTO_05447, RHTO_05458, RHTO_05460, RHTO_05461, RHTO_05472, RHTO_05484, RHTO_05494, RHTO_05514, RHTO_05517, RHTO_05528, RHTO_05541, RHTO_05567, RHTO_05574, RHTO_05579, RHTO_05607, RHTO_05613, RHTO_05627, RHTO_05644, RHTO_05698, RHTO_05708, RHTO_05711, RHTO_05713, RHTO_05732,
RHTO_05737, RHTO_05745, RHTO_05746, RHTO_05789, RHTO_05796, RHTO_05804, RHTO_05812, RHTO_05831, RHTO_05862, RHTO_05869, RHTO_05870, RHTO_05884, RHTO_05888, RHTO_05905, RHTO_05906, RHTO_05908, RHTO_05918, RHTO_05924, RHTO_05944, RHTO_05962, RHTO_05964, RHTO_05967, RHTO_05986, RHTO_06413, RHTO_06426,
RHTO_06446, RHTO_06458, RHTO_06464, RHTO_06468, RHTO_06477, RHTO_06521, RHTO_06536, RHTO_06552, RHTO_06619, RHTO_06626, RHTO_06648, RHTO_06662, RHTO_06682, RHTO_06692, RHTO_08169, RHTO_00011, RHTO_00015, RHTO_00024, RHTO_00058, RHTO_00066, RHTO_00084, RHTO_00085, RHTO_00086, RHTO_00092, RHTO_00095,
RHTO_00098, RHTO_00112, RHTO_00133, RHTO_00134, RHTO_00138, RHTO_00143, RHTO_00151, RHTO_00152, RHTO_00176, RHTO_00177, RHTO_00184, RHTO_00186, RHTO_00192, RHTO_00197, RHTO_00205, RHTO_00208, RHTO_00210, RHTO_00225, RHTO_00229, RHTO_00236, RHTO_00244, RHTO_00249, RHTO_00284, RHTO_00294, RHTO_00300,
RHTO_00306, RHTO_00312, RHTO_00314, RHTO_00337, RHTO_00349, RHTO_00355, RHTO_00373, RHTO_00381, RHTO_00385, RHTO_00397, RHTO_00401, RHTO_00408, RHTO_00418, RHTO_00425, RHTO_00459, RHTO_00462, RHTO_00470, RHTO_00476, RHTO_00481, RHTO_00494, RHTO_00504, RHTO_00522, RHTO_00540, RHTO_00550, RHTO_00551,
RHTO_00558, RHTO_00564, RHTO_00566, RHTO_00592, RHTO_00602, RHTO_00606, RHTO_02712, RHTO_02742, RHTO_02745, RHTO_02755, RHTO_02777, RHTO_02778, RHTO_02788, RHTO_02800, RHTO_02818, RHTO_02839, RHTO_02848, RHTO_02877, RHTO_02881, RHTO_02900, RHTO_02909, RHTO_02965, RHTO_02971, RHTO_02974, RHTO_02977,
RHTO_02995, RHTO_02998, RHTO_03008, RHTO_03032, RHTO_03036, RHTO_03046, RHTO_03049, RHTO_03050, RHTO_03052, RHTO_03058, RHTO_03059, RHTO_03062, RHTO_03063, RHTO_03075, RHTO_03085, RHTO_03119, RHTO_03126, RHTO_03138, RHTO_03144, RHTO_03154, RHTO_03161, RHTO_03193, RHTO_03246, RHTO_03248, RHTO_03267,
RHTO_03291, RHTO_03297, RHTO_04578, RHTO_04579, RHTO_04588, RHTO_04631, RHTO_04641, RHTO_04650, RHTO_04669, RHTO_04678, RHTO_04715, RHTO_04716, RHTO_04725, RHTO_04727, RHTO_04729, RHTO_04742, RHTO_04751, RHTO_04775, RHTO_04809, RHTO_04812, RHTO_04831, RHTO_04852, RHTO_04871, RHTO_04893, RHTO_04922,
RHTO_04924, RHTO_04928, RHTO_04951, RHTO_04952, RHTO_04956, RHTO_04957, RHTO_04959, RHTO_04968, RHTO_04987, RHTO_05002, RHTO_05003, RHTO_05007, RHTO_05011, RHTO_05022, RHTO_05025, RHTO_05030, RHTO_05042, RHTO_05046, RHTO_05052, RHTO_05100, RHTO_05118, RHTO_06016, RHTO_06018, RHTO_06040, RHTO_06042,
RHTO_06053, RHTO_06079, RHTO_06080, RHTO_06085, RHTO_06095, RHTO_06117, RHTO_06123, RHTO_06125, RHTO_06139, RHTO_06142, RHTO_06149, RHTO_06216, RHTO_06239, RHTO_06263, RHTO_06272, RHTO_06289, RHTO_06293, RHTO_06310, RHTO_06331, RHTO_06336, RHTO_06344, RHTO_06350, RHTO_06352, RHTO_06360, RHTO_06377,
RHTO_06383, RHTO_06724, RHTO_06752, RHTO_06762, RHTO_06802, RHTO_06818, RHTO_06820, RHTO_06838, RHTO_06842, RHTO_06844, RHTO_06870, RHTO_06872, RHTO_06879, RHTO_06886, RHTO_06907, RHTO_06913, RHTO_06917, RHTO_06919, RHTO_06925, RHTO_06926, RHTO_06930, RHTO_06933, RHTO_06958, RHTO_06962, RHTO_06979,
RHTO_07004, RHTO_07012, RHTO_07014, RHTO_07025, RHTO_07038, RHTO_07075, RHTO_07080, RHTO_07084, RHTO_07106, RHTO_07116, RHTO_07118, RHTO_07186, RHTO_07249, RHTO_07265, RHTO_07284, RHTO_07285, RHTO_07312, RHTO_07345, RHTO_07353, RHTO_07355, RHTO_07378, RHTO_07425, RHTO_07427, RHTO_07449, RHTO_07451,
RHTO_07480, RHTO_07493, RHTO_07503, RHTO_07507, RHTO_07516, RHTO_07522, RHTO_07537, RHTO_07539, RHTO_07541, RHTO_07550, RHTO_07560, RHTO_07573, RHTO_07599, RHTO_07618, RHTO_07620, RHTO_07648, RHTO_07649, RHTO_07652, RHTO_07665, RHTO_07686, RHTO_07691, RHTO_07700, RHTO_07717, RHTO_07722, RHTO_07747,
RHTO_07757, RHTO_07761, RHTO_07773, RHTO_07775, RHTO_07803, RHTO_07813, RHTO_07823, RHTO_07844, RHTO_07860, RHTO_07865, RHTO_07893, RHTO_07896, RHTO_07954, RHTO_07985, RHTO_08006, RHTO_08027, RHTO_08030, RHTO_08045, RHTO_08050, RHTO_08062, RHTO_08066, RHTO_08097, RHTO_08130, RHTO_00622, RHTO_00629,
RHTO_00664, RHTO_00685, RHTO_00751, RHTO_00757, RHTO_00766, RHTO_00771, RHTO_00783, RHTO_00787, RHTO_00789, RHTO_00790, RHTO_00794, RHTO_00809, RHTO_00819, RHTO_00826, RHTO_00838, RHTO_00847, RHTO_00906, RHTO_00949, RHTO_00950, RHTO_00957, RHTO_01001, RHTO_01003, RHTO_01027, RHTO_01030, RHTO_01042,
RHTO_01046, RHTO_01064, RHTO_01065, RHTO_01070, RHTO_01076, RHTO_01102, RHTO_01159, RHTO_01190, RHTO_01205, RHTO_01225, RHTO_01246, RHTO_01252, RHTO_01265, RHTO_01289, RHTO_01290, RHTO_01298, RHTO_01307, RHTO_01329, RHTO_01341, RHTO_01356, RHTO_01367, RHTO_01388, RHTO_01414, RHTO_01429, RHTO_01432,
RHTO_01440, RHTO_01450, RHTO_01459, RHTO_01492, RHTO_01527, RHTO_01529, RHTO_01534, RHTO_01538, RHTO_01545, RHTO_01547, RHTO_01548, RHTO_01561, RHTO_01587, RHTO_01599, RHTO_01605, RHTO_01610, RHTO_01629, RHTO_01636, RHTO_01654, RHTO_01657, RHTO_01677, RHTO_01683, RHTO_01686, RHTO_01709, RHTO_01725,
RHTO_01729, RHTO_01732, RHTO_01735, RHTO_01766, RHTO_01778, RHTO_01784, RHTO_01826, RHTO_01843, RHTO_01866, RHTO_01869, RHTO_01872, RHTO_01882, RHTO_01889, RHTO_01893, RHTO_01896, RHTO_01903, RHTO_01913, RHTO_01920, RHTO_01922, RHTO_01930, RHTO_01932, RHTO_01947, RHTO_01970, RHTO_01998, RHTO_02034,
RHTO_02062, RHTO_02089, RHTO_02100, RHTO_02105, RHTO_02122, RHTO_02143, RHTO_02153, RHTO_02159, RHTO_02162, RHTO_02178, RHTO_02180, RHTO_02219, RHTO_02236, RHTO_02266, RHTO_02269, RHTO_02270, RHTO_02273, RHTO_02274, RHTO_02278, RHTO_02299, RHTO_02319, RHTO_02321, RHTO_02327, RHTO_02331, RHTO_02346,
RHTO_02361, RHTO_02388, RHTO_02401, RHTO_02419, RHTO_02427, RHTO_02449, RHTO_02458, RHTO_02470, RHTO_02504, RHTO_02521, RHTO_02526, RHTO_02528, RHTO_02531, RHTO_02546, RHTO_02575, RHTO_02598, RHTO_02599, RHTO_02603, RHTO_02616, RHTO_02628, RHTO_02633, RHTO_03324, RHTO_03342, RHTO_03343, RHTO_03348,
RHTO_03373, RHTO_03374, RHTO_03385, RHTO_03404, RHTO_03406, RHTO_03432, RHTO_03444, RHTO_03457, RHTO_03489, RHTO_03507, RHTO_03511, RHTO_03548, RHTO_03559, RHTO_03560, RHTO_03561, RHTO_03581, RHTO_03596, RHTO_03602, RHTO_03609, RHTO_03621, RHTO_03656, RHTO_03700, RHTO_03701, RHTO_03714, RHTO_03728,
RHTO_03729, RHTO_03730, RHTO_03731, RHTO_03733, RHTO_03756, RHTO_03795, RHTO_03799, RHTO_03807, RHTO_03843, RHTO_03864, RHTO_03867, RHTO_03874, RHTO_03880, RHTO_03890, RHTO_03906, RHTO_03909, RHTO_03933, RHTO_03963, RHTO_03965, RHTO_04011, RHTO_04026, RHTO_04030, RHTO_04058, RHTO_04092, RHTO_04102,
RHTO_04118, RHTO_04128, RHTO_04157, RHTO_04166, RHTO_04196, RHTO_04210, RHTO_04216, RHTO_04223, RHTO_04226, RHTO_04235, RHTO_04246, RHTO_04258, RHTO_04284, RHTO_04290, RHTO_04306, RHTO_04310, RHTO_04315, RHTO_04350, RHTO_04356, RHTO_04389, RHTO_04411, RHTO_04434, RHTO_04465, RHTO_04472, RHTO_04479,
RHTO_04495, RHTO_04527, RHTO_04540, RHTO_05156, RHTO_05162, RHTO_05174, RHTO_05191, RHTO_05192, RHTO_05195, RHTO_05228, RHTO_05265, RHTO_05270, RHTO_05281, RHTO_05291, RHTO_05301, RHTO_05327, RHTO_05343, RHTO_05386, RHTO_05404, RHTO_05405, RHTO_05407, RHTO_05410, RHTO_05437, RHTO_05438, RHTO_05446,
RHTO_05449, RHTO_05452, RHTO_05454, RHTO_05477, RHTO_05478, RHTO_05523, RHTO_05571, RHTO_05575, RHTO_05581, RHTO_05582, RHTO_05589, RHTO_05597, RHTO_05679, RHTO_05712, RHTO_05752, RHTO_05760, RHTO_05768, RHTO_05777, RHTO_05797, RHTO_05818, RHTO_05838, RHTO_05843, RHTO_05872, RHTO_05882, RHTO_05883,
RHTO_05902, RHTO_05912, RHTO_05922, RHTO_05929, RHTO_05934, RHTO_05960, RHTO_06405, RHTO_06449, RHTO_06480, RHTO_06504, RHTO_06548, RHTO_06566, RHTO_06614, RHTO_06672, RHTO_06703, RHTO_00296, RHTO_00351, RHTO_00447, RHTO_00557, RHTO_00613, RHTO_02797, RHTO_02896, RHTO_02931, RHTO_02978, RHTO_03160,
RHTO_04586, RHTO_04597, RHTO_04750, RHTO_04994, RHTO_05066, RHTO_05093, RHTO_06083, RHTO_06288, RHTO_06367, RHTO_06391, RHTO_06782, RHTO_06799, RHTO_06833, RHTO_06840, RHTO_06878, RHTO_07037, RHTO_07641, RHTO_07718, RHTO_00748, RHTO_00864, RHTO_01053, RHTO_01472, RHTO_01560, RHTO_01630, RHTO_02139,
RHTO_02241, RHTO_02665, RHTO_03448, RHTO_03557, RHTO_04002, RHTO_04463, RHTO_05808, RHTO_05832, RHTO_05871, RHTO_05996

Systematic name: RHTO_01628
Product: C6 transcription factor
